L-methionine biosynthesis via de novo pathway in Escherichia coli O139:H28 (strain E24377A / ETEC)

Class: Amino-acid biosynthesis

Sub-pathway: L-methionine from L-homocysteine (MetE route)
Step 1 of 1: 5-methyltetrahydropteroyltriglutamate--homocysteine methyltransferase, gene metE (EcE24377A_4350), UniProt A7ZU36, EC 2.1.1.14
  5-methyltetrahydropteroyltri-L-glutamate + L-homocysteine = tetrahydropteroyltri-L-glutamate + L-methionine [RHEA:21196]
  Cofactors: Zn(2+)
  Function: Catalyzes the transfer of a methyl group from 5-methyltetrahydrofolate to homocysteine resulting in methionine formation.
  Evidence for the pathway: by sequence model

Sub-pathway: O-succinyl-L-homoserine from L-homoserine
Step 1 of 1: Homoserine O-succinyltransferase, gene metAS (EcE24377A_4555), UniProt A7ZUM6, EC 2.3.1.46
  L-homoserine + succinyl-CoA = O-succinyl-L-homoserine + CoA [RHEA:22008]
  Location: Cytoplasm
  Evidence for the pathway: by sequence model
